iEcSMS35_1347: Glycolysis/Gluconeogenesis
Organism: Escherichia coli SMS-3-5
22 reactions and 32 genes.

1. Enolase, EC 4.2.1.11
   D-Glycerate 2-phosphate <-> H2O + Phosphoenolpyruvate  (cytosol)
   Genes: eno

2. Pyruvate kinase, EC 2.7.1.40
   ADP + H+ + Phosphoenolpyruvate -> ATP + Pyruvate  (cytosol)
   Genes: pykA or pykF

3. Pyruvate dehydrogenase, EC 1.8.1.4, 1.2.1.51, 1.2.4.1, 2.3.1.12
   CoA + NAD+ + Pyruvate -> Acetyl-CoA + CO2 + NADH  (cytosol)
   Genes: aceE and aceF and lpdA

4. Phosphoenolpyruvate synthase, EC 2.7.9.2
   ATP + H2O + Pyruvate -> AMP + 2 H+ + Phosphoenolpyruvate + Phosphate  (cytosol)
   Genes: ppsA

5. Glucose-1-phosphatase, EC 3.1.3.10
   D-Glucose 1-phosphate + H2O -> D-Glucose + Phosphate  (periplasm)
   Genes: agp

6. Phosphoglycerate mutase, EC 5.4.2.1, 5.4.2.11, 5.4.2.12
   D-Glycerate 2-phosphate <-> 3-Phospho-D-glycerate  (cytosol)
   Genes: gpmI or EcSMS35_4947 or gpmA

7. Phosphoglycerate kinase, EC 2.7.2.3
   3-Phospho-D-glycerate + ATP <-> 3-Phospho-D-glyceroyl phosphate + ADP  (cytosol)
   Genes: pgk

8. Glyceraldehyde-3-phosphate dehydrogenase, EC 1.2.1.12, 1.2.1.59
   Glyceraldehyde 3-phosphate + NAD+ + Phosphate <-> 3-Phospho-D-glyceroyl phosphate + H+ + NADH  (cytosol)
   Genes: gapA

9. Fructose 6-phosphate aldolase, EC 4.1.2
   D-Fructose 6-phosphate <-> Dihydroxyacetone + Glyceraldehyde 3-phosphate  (cytosol)
   Genes: fsaA or fsaB

10. Fructose-bisphosphate aldolase, EC 4.1.2.13
   D-Fructose 1,6-bisphosphate <-> Dihydroxyacetone phosphate + Glyceraldehyde 3-phosphate  (cytosol)
   Genes: fbaB or EcSMS35_1418 or fbaA

11. Triose-phosphate isomerase, EC 5.3.1.1
   Dihydroxyacetone phosphate <-> Glyceraldehyde 3-phosphate  (cytosol)
   Genes: tpiA

12. Fructose-bisphosphatase, EC 3.1.3.11
   D-Fructose 1,6-bisphosphate + H2O -> D-Fructose 6-phosphate + Phosphate  (cytosol)
   Genes: glpX1 or fbp or glpX2

13. Phosphofructokinase, EC 2.7.1.11
   ATP + D-Fructose 6-phosphate -> ADP + D-Fructose 1,6-bisphosphate + H+  (cytosol)
   Genes: pfkA or pfkB

14. Glucose-6-phosphate isomerase, EC 5.3.1.9
   D-Glucose 6-phosphate <-> D-Fructose 6-phosphate  (cytosol)
   Genes: pgi

15. Glucose-6-phosphate phosphatase, EC 3.1.3.9, 3.1.3.58
   D-Glucose 6-phosphate + H2O -> D-Glucose + Phosphate  (cytosol)
   Genes: supH

16. Hexokinase (D-glucose:ATP), EC 2.7.1.1, 2.7.1.2
   ATP + D-Glucose -> ADP + D-Glucose 6-phosphate + H+  (cytosol)
   Genes: glk

17. 1,4-alpha-glucan branching enzyme (glycogen -> bglycogen), EC 2.4.1.18
   Glycogen -> Branching glycogen  (cytosol)
   Genes: glgB

18. Glycogen phosphorylase, EC 2.4.1.1
   Branching glycogen + Phosphate -> D-Glucose 1-phosphate  (cytosol)
   Genes: malP

19. Glucose-1-phosphate adenylyltransferase, EC 2.7.7.27
   ATP + D-Glucose 1-phosphate + H+ -> ADPglucose + Diphosphate  (cytosol)
   Genes: glgC

20. Glycogen synthase (ADPGlc), EC 2.4.1.21
   ADPglucose -> ADP + Glycogen + H+  (cytosol)
   Genes: glgA

21. Glycogen phosphorylase
   Glycogen + Phosphate -> D-Glucose 1-phosphate  (cytosol)
   Genes: malP

22. Glycogen debranching enzyme (bglycogen -> glycogen), EC 2.4.1.18
   Branching glycogen -> Glycogen  (cytosol)
   Genes: glgX

Genes: eno, fsaA, fsaB, fbaB, EcSMS35_1418, fbaA, glpX1, fbp, glpX2, agp, supH, glgB, malP, glgA, gapA, glgX, glgC, glk, aceE, aceF, lpdA, pfkA, pfkB, pgi, ppsA, pgk, gpmI, EcSMS35_4947, gpmA, pykA, pykF, tpiA